phaclofen
Rattus norvegicus, Comparative Toxicogenomics Database, MeSH C052329

Effects on cell and tissue processes:
- phaclofen results in increased inhibitory postsynaptic potential, in Hippocampus, Neurons, Cells, Cultured (PMID 2352187)
- phaclofen inhibits the reaction [Sevoflurane results in increased negative regulation of transmission of nerve impulse], in CA1 Region, Hippocampal (PMID 9059206)
